One subsystem of Human-GEM, a genome-scale metabolic model of Homo sapiens: 44 reactions and 16 genes.

reaction | equation | compartment | EC | gene rule | PMID
chondroitin sulfate A (GalNAc4S-GlcA) proteoglycan hydrolysis | chondroitin sulfate A (GalNAc4S-GlcA) proteoglycan + H2O => [protein]-L-serine + chondroitin sulfate A (GalNAc4S-GlcA), free chain | lysosome | - | - | -
arylsulfatase B (chondroitin sulfate A (GalNAc4S-GlcA), free chain) | chondroitin sulfate A (GalNAc4S-GlcA), free chain + H2O => chondroitin sulfate A (GalNAc4S-GlcA), degradation product 1 + H+ + sulfate | lysosome | 3.1.6.12 | ARSB | -
beta-N-acetylhexosaminidase (chondroitin sulfate A) | chondroitin sulfate A (GalNAc4S-GlcA), degradation product 1 + H2O => chondroitin sulfate A (GalNAc4S-GlcA), degradation product 2 + N-acetylgalactosamine | lysosome | 3.2.1.52 | HEXB or HEXD or HEXA | -
beta-glucuronidase (chondroitin sulfate A) | chondroitin sulfate A (GalNAc4S-GlcA), degradation product 2 + H2O => chondroitin sulfate A (GalNAc4S-GlcA), degradation product 3 + glucuronate | lysosome | 3.2.1.31 | KL or GUSB | -
arylsulfatase B (chondroitin sulfate A (GalNAc4S-GlcA), degradation product 3) | chondroitin sulfate A (GalNAc4S-GlcA), degradation product 3 + H2O => chondroitin sulfate A (GalNAc4S-GlcA), degradation product 4 + H+ + sulfate | lysosome | 3.1.6.12 | ARSB | -
hyaluronoglucosaminidase (chondroitin sulfate A) | chondroitin sulfate A (GalNAc4S-GlcA), degradation product 4 + H2O => chondroitin sulfate A (GalNAc4S-GlcA), degradation product 5 + N-acetylgalactosamine | lysosome | 3.2.1.35, 3.2.1.52 | HEXB or HYAL2 or HYAL4 or SPAM1 or HYAL1 or HEXD or HYAL3 or HEXA | -
chondroitin sulfate A (GalNAc4S-GlcA), degradation product 5 hydrolysis | chondroitin sulfate A (GalNAc4S-GlcA), degradation product 5 + 4 H2O => D-xylose + 2 galactose + glucuronate + H+ + sulfate | lysosome | - | - | -
hyaluronoglucosaminidase (chondroitin sulfate A (GalNAc4S-GlcA), free chain) | chondroitin sulfate A (GalNAc4S-GlcA), free chain + 2 H2O => chondroitin sulfate A (GalNAc4S-GlcA), degradation product 2 + H+ + N-acetylgalactosamine + sulfate | lysosome | 3.2.1.35, 3.2.1.52 | HEXB or HYAL2 or HYAL4 or HYAL1 or HEXD or HYAL3 or HEXA | -
chondroitin sulfate B - dermatan sulfate (IdoA2S-GalNAc4S) proteoglycan hydrolysis | chondroitin sulfate B - dermatan sulfate (IdoA2S-GalNAc4S) proteoglycan + H2O => [protein]-L-serine + chondroitin sulfate B - dermatan sulfate (IdoA2S-GalNAc4S), free chain | lysosome | - | - | -
arylsulfatase B | chondroitin sulfate B - dermatan sulfate (IdoA2S-GalNAc4S), free chain + H2O => chondroitin sulfate B - dermatan sulfate (IdoA2S-GalNAc4S), degradation product 1 + H+ + sulfate | lysosome | 3.1.6.12 | ARSB | -
beta-N-acetylhexosaminidase | chondroitin sulfate B - dermatan sulfate (IdoA2S-GalNAc4S), degradation product 1 + H2O => chondroitin sulfate B - dermatan sulfate (IdoA2S-GalNAc4S), degradation product 2 + N-acetylgalactosamine | lysosome | 3.2.1.52 | HEXB or HEXD or HEXA | -
iduronate 2-sulfatase | chondroitin sulfate B - dermatan sulfate (IdoA2S-GalNAc4S), degradation product 2 + H2O => chondroitin sulfate B - dermatan sulfate (IdoA2S-GalNAc4S), degradation product 3 + H+ + sulfate | lysosome | 3.1.6.13 | IDS | -
alpha-L-iduronidase | chondroitin sulfate B - dermatan sulfate (IdoA2S-GalNAc4S), degradation product 3 + H2O => chondroitin sulfate A (GalNAc4S-GlcA), degradation product 3 + L-iduronic acid | lysosome | 3.2.1.76 | IDUA | -
hyaluronoglucosaminidase | chondroitin sulfate B - dermatan sulfate (IdoA2S-GalNAc4S), free chain + 2 H2O => chondroitin sulfate B - dermatan sulfate (IdoA2S-GalNAc4S), degradation product 2 + H+ + N-acetylgalactosamine + sulfate | lysosome | 3.2.1.35, 3.2.1.52 | HEXB or HYAL2 or HYAL4 or SPAM1 or HYAL1 or HEXD or HYAL3 or HEXA | -
chondroitin sulfate C (GalNAc6S-GlcA) proteoglycan hydrolysis | chondroitin sulfate C (GalNAc6S-GlcA) proteoglycan + H2O => [protein]-L-serine + chondroitin sulfate C (GalNAc6S-GlcA), free chain | lysosome | - | - | -
N-acetylgalactosamine-6-sulfatase (chondroitin sulfate C) | chondroitin sulfate C (GalNAc6S-GlcA), free chain + H2O => chondroitin sulfate C (GalNAc6S-GlcA), degradation product 1 + H+ + sulfate | lysosome | 3.1.6.4, 3.2.1.18, 3.2.1.23, 3.4.16.5 | CTSA and GALNS and GLB1 | -
beta-N-acetylhexosaminidase (chondroitin sulfate C (GalNAc6S-GlcA), degradation product 1) | chondroitin sulfate C (GalNAc6S-GlcA), degradation product 1 + H2O => chondroitin sulfate C (GalNAc6S-GlcA), degradation product 2 + N-acetylgalactosamine | lysosome | 3.2.1.52 | HEXB or HEXD or HEXA | -
beta-glucuronidase (chondroitin sulfate C) | chondroitin sulfate C (GalNAc6S-GlcA), degradation product 2 + H2O => chondroitin sulfate C (GalNAc6S-GlcA), degradation product 3 + glucuronate | lysosome | 3.2.1.31 | KL or GUSB | -
N-acetylgalactosamine-6-sulfatase (chondroitin sulfate C (GalNAc6S-GlcA), degradation product 3) | chondroitin sulfate C (GalNAc6S-GlcA), degradation product 3 + H2O => chondroitin sulfate C (GalNAc6S-GlcA), degradation product 4 + H+ + sulfate | lysosome | 3.1.6.4, 3.2.1.18, 3.2.1.23, 3.4.16.5 | CTSA and GALNS and GLB1 | -
beta-N-acetylhexosaminidase (chondroitin sulfate C (GalNAc6S-GlcA), degradation product 4) | chondroitin sulfate C (GalNAc6S-GlcA), degradation product 4 + H2O => chondroitin sulfate C (GalNAc6S-GlcA), degradation product 5 + N-acetylgalactosamine | lysosome | 3.2.1.52 | HEXB or HEXD or HEXA | -
chondroitin sulfate C (GalNAc6S-GlcA), degradation product 5 hydrolysis | chondroitin sulfate C (GalNAc6S-GlcA), degradation product 5 + 4 H2O => D-xylose + 2 galactose + glucuronate + H+ + sulfate | lysosome | - | - | -
beta-N-acetylhexosaminidase (chondroitin sulfate C (GalNAc6S-GlcA), degradation product 3) | chondroitin sulfate C (GalNAc6S-GlcA), degradation product 3 + 2 H2O => chondroitin sulfate C (GalNAc6S-GlcA), degradation product 5 + H+ + N-acetylgalactosamine + sulfate | lysosome | 3.2.1.52 | HEXB or HEXD or HEXA | -
beta-N-acetylhexosaminidase (chondroitin sulfate C (GalNAc6S-GlcA), free chain) | chondroitin sulfate C (GalNAc6S-GlcA), free chain + 2 H2O => chondroitin sulfate C (GalNAc6S-GlcA), degradation product 2 + H+ + N-acetylgalactosamine + sulfate | lysosome | 3.2.1.52 | HEXB or HEXD or HEXA | -
chondroitin sulfate D (GlcNAc6S-GlcA2S) proteoglycan hydrolysis | chondroitin sulfate D (GlcNAc6S-GlcA2S) proteoglycan + H2O => [protein]-L-serine + chondroitin sulfate D (GlcNAc6S-GlcA2S), free chain | lysosome | - | - | -
N-acetylgalactosamine-6-sulfatase (chondroitin sulfate D) | chondroitin sulfate D (GlcNAc6S-GlcA2S), free chain + H2O => chondroitin sulfate D (GlcNAc6S-GlcA2S), degradation product 1 + H+ + sulfate | lysosome | 3.1.6.4, 3.2.1.18, 3.2.1.23, 3.4.16.5 | CTSA and GALNS and GLB1 | -
beta-N-acetylhexosaminidase (chondroitin sulfate D (GlcNAc6S-GlcA2S), degradation product 1) | chondroitin sulfate D (GlcNAc6S-GlcA2S), degradation product 1 + H2O => chondroitin sulfate D (GlcNAc6S-GlcA2S), degradation product 2 + N-acetylgalactosamine | lysosome | 3.2.1.52 | HEXB or HEXD or HEXA | -
chondroitin sulfate D (GlcNAc6S-GlcA2S), degradation product 2 hydrolysis | chondroitin sulfate D (GlcNAc6S-GlcA2S), degradation product 2 + H2O => chondroitin sulfate D (GlcNAc6S-GlcA2S), degradation product 3 + H+ + sulfate | lysosome | - | - | -
beta-glucuronidase (chondroitin sulfate D) | chondroitin sulfate D (GlcNAc6S-GlcA2S), degradation product 3 + H2O => chondroitin sulfate D (GlcNAc6S-GlcA2S), degradation product 4 + glucuronate | lysosome | 3.2.1.31 | KL or GUSB | -
N-acetylgalactosamine-6-sulfatase (chondroitin sulfate D (GlcNAc6S-GlcA2S), degradation product 4) | chondroitin sulfate D (GlcNAc6S-GlcA2S), degradation product 4 + H2O => chondroitin sulfate D (GlcNAc6S-GlcA2S), degradation product 5 + H+ + sulfate | lysosome | 3.1.6.4, 3.2.1.18, 3.2.1.23, 3.4.16.5 | CTSA and GALNS and GLB1 | -
beta-N-acetylhexosaminidase (chondroitin sulfate D (GlcNAc6S-GlcA2S), degradation product 5) | chondroitin sulfate D (GlcNAc6S-GlcA2S), degradation product 5 + H2O => chondroitin sulfate D (GlcNAc6S-GlcA2S), degradation product 6 + N-acetylgalactosamine | lysosome | 3.2.1.52 | HEXB or HEXD or HEXA | -
chondroitin sulfate D (GlcNAc6S-GlcA2S), degradation product 6 hydrolysis | chondroitin sulfate D (GlcNAc6S-GlcA2S), degradation product 6 + H2O => chondroitin sulfate C (GalNAc6S-GlcA), degradation product 5 + H+ + sulfate | lysosome | - | - | -
beta-N-acetylhexosaminidase (chondroitin sulfate D (GlcNAc6S-GlcA2S), degradation product 4) | chondroitin sulfate D (GlcNAc6S-GlcA2S), degradation product 4 + 2 H2O => chondroitin sulfate D (GlcNAc6S-GlcA2S), degradation product 6 + H+ + N-acetylgalactosamine + sulfate | lysosome | 3.2.1.52 | HEXB or HEXD or HEXA | -
beta-N-acetylhexosaminidase (chondroitin sulfate D) | chondroitin sulfate D (GlcNAc6S-GlcA2S), free chain + 2 H2O => chondroitin sulfate D (GlcNAc6S-GlcA2S), degradation product 2 + H+ + N-acetylgalactosamine + sulfate | lysosome | 3.2.1.52 | HEXB or HEXD or HEXA | -
chondroitin sulfate E (GalNAc4,6diS-GlcA) proteoglycan hydrolysis | chondroitin sulfate E (GalNAc4,6diS-GlcA) proteoglycan + H2O => [protein]-L-serine + chondroitin sulfate E (GalNAc4,6diS-GlcA), free chain | lysosome | - | - | -
arylsulfatase B (chondroitin sulfate E (GalNAc4,6diS-GlcA), free chain) | chondroitin sulfate E (GalNAc4,6diS-GlcA), free chain + H2O => chondroitin sulfate E (GalNAc4,6diS-GlcA), degradation product 1 + H+ + sulfate | lysosome | 3.1.6.12 | ARSB | -
N-acetylgalactosamine-6-sulfatase (chondroitin sulfate E (GalNAc4,6diS-GlcA), degradation product 1) | chondroitin sulfate E (GalNAc4,6diS-GlcA), degradation product 1 + H2O => chondroitin sulfate E (GalNAc4,6diS-GlcA), degradation product 2 + H+ + sulfate | lysosome | 3.1.6.4, 3.2.1.18, 3.2.1.23, 3.4.16.5 | CTSA and GALNS and GLB1 | -
beta-N-acetylhexosaminidase (chondroitin sulfate E (GalNAc4,6diS-GlcA), degradation product 2) | chondroitin sulfate E (GalNAc4,6diS-GlcA), degradation product 2 + H2O => chondroitin sulfate E (GalNAc4,6diS-GlcA), degradation product 3 + N-acetylgalactosamine | lysosome | 3.2.1.52 | HEXB or HEXD or HEXA | -
beta-glucuronidase (chondroitin sulfate E) | chondroitin sulfate E (GalNAc4,6diS-GlcA), degradation product 3 + H2O => chondroitin sulfate E (GalNAc4,6diS-GlcA), degradation product 4 + glucuronate | lysosome | 3.2.1.31 | KL or GUSB | -
beta-N-acetylhexosaminidase (chondroitin sulfate E (GalNAc4,6diS-GlcA), degradation product 4) | chondroitin sulfate E (GalNAc4,6diS-GlcA), degradation product 4 + 3 H2O => chondroitin sulfate E (GalNAc4,6diS-GlcA), degradation product 7 + 2 H+ + N-acetylgalactosamine + 2 sulfate | lysosome | 3.2.1.52 | HEXB or HEXD or HEXA | -
chondroitin sulfate E (GalNAc4,6diS-GlcA), degradation product 7 hydrolysis | chondroitin sulfate E (GalNAc4,6diS-GlcA), degradation product 7 + 5 H2O => D-xylose + 2 galactose + glucuronate + 2 H+ + 2 sulfate | lysosome | - | - | -
arylsulfatase B (chondroitin sulfate E) | chondroitin sulfate E (GalNAc4,6diS-GlcA), degradation product 4 + H2O => chondroitin sulfate E (GalNAc4,6diS-GlcA), degradation product 5 + H+ + sulfate | lysosome | 3.1.6.12 | ARSB | -
carboxypeptidase C (chondroitin sulfate E) | chondroitin sulfate E (GalNAc4,6diS-GlcA), degradation product 5 + H2O => chondroitin sulfate E (GalNAc4,6diS-GlcA), degradation product 6 + H+ + sulfate | lysosome | 3.4.16.5, 3.2.1.35, 3.1.6.4, 3.2.1.23 | CTSA or HYAL2 or HYAL4 or SPAM1 or HYAL1 or GALNS or GLB1 or HYAL3 | -
beta-N-acetylhexosaminidase (chondroitin sulfate E (GalNAc4,6diS-GlcA), degradation product 6) | chondroitin sulfate E (GalNAc4,6diS-GlcA), degradation product 6 + H2O => chondroitin sulfate E (GalNAc4,6diS-GlcA), degradation product 7 + N-acetylgalactosamine | lysosome | 3.2.1.52 | HEXB or HEXD or HEXA | -
hyaluronoglucosaminidase (chondroitin sulfate E (GalNAc4,6diS-GlcA), free chain) | chondroitin sulfate E (GalNAc4,6diS-GlcA), free chain + 3 H2O => chondroitin sulfate E (GalNAc4,6diS-GlcA), degradation product 3 + 2 H+ + N-acetylgalactosamine + 2 sulfate | lysosome | 3.2.1.35, 3.2.1.52 | HEXB or HYAL2 or HYAL4 or SPAM1 or HYAL1 or HEXD or HYAL3 or HEXA | -

Genes: ARSB, HEXB, HYAL2, HYAL4, HYAL1, HEXD, HYAL3, HEXA, KL, GUSB, SPAM1, IDS, IDUA, CTSA, GALNS, GLB1

Subsystem: Chondroitin sulfate degradation